MNXR133903: nitronate monooxygenase

Reaction: 2 nitrite + 2 H(+) + 2 pentanal = O2 + 2 n-pentyl nitrite
Mass and charge balanced.
EC numbers: 1.13.12.16 (nitronate monooxygenase)

The same reaction in each source database:
- SABIO-RK 9678: O2 + 2 1-Nitropentane = 2 Nitrite + 2 Pentanal
